DDX58: innate immunity interactions
Curated in InnateDB. Organism: Homo sapiens.

- ATG12 physically interacts with DDX58 (physical interaction). anti tag coimmunoprecipitation, kidney cell line, PMID 17709747
- AZI2 physically interacts with DDX58 (physical interaction). anti tag coimmunoprecipitation, kidney cell line, PMID 17142768; coimmunoprecipitation, epithelial cell, cervical cancer cell line, PMID 17142768
- CASP1 interacts with DDX58 (physical association). anti bait coimmunoprecipitation, epithelial cell, bronchial epithelial cell line, PMID 23592984
- CASP9 interacts with DDX58 (physical association). anti bait coimmunoprecipitation, head and neck squamous cell carcinoma cell line, PMID 23484008
- CYLD physically interacts with DDX58 (physical interaction). anti tag coimmunoprecipitation, kidney cell line, PMID 18636086; coimmunoprecipitation, kidney cell line, PMID 18636086; anti tag coimmunoprecipitation, kidney cell line, PMID 18467330
- Complex of 11 interactors (physical association). anti tag coimmunoprecipitation, epithelial cell, embryonic kidney cell line, PMID 21903422
- Complex of 3 interactors (physical association). anti tag coimmunoprecipitation, epithelial cell, embryonic kidney cell line, PMID 22833682
- Complex of 3 interactors (physical association). anti tag coimmunoprecipitation, epithelial cell, embryonic kidney cell line, PMID 23499489
- Complex of 3 interactors (physical association). anti tag coimmunoprecipitation, epithelial cell, embryonic kidney cell line, PMID 23950712
- Complex of 3 interactors (physical association). anti tag coimmunoprecipitation, epithelial cell, embryonic kidney cell line, PMID 27312109
- Complex of 3 interactors (physical association). two hybrid, PMID 19017631; anti tag coimmunoprecipitation, kidney cell line, PMID 19017631; anti bait coimmunoprecipitation, kidney cell line, PMID 19484123; anti tag coimmunoprecipitation, epithelial cell, embryonic kidney cell line, PMID 23950712; affinity chromatography technology, PMID 23950712; affinity chromatography technology, PMID 19484123
- Complex of 3 interactors (physical interaction). anti tag coimmunoprecipitation, kidney cell line, PMID 17709747
- Complex of 4 interactors (physical association). anti bait coimmunoprecipitation, epithelial cell, cervical cancer cell line, PMID 22912779
- Complex of 4 interactors (physical association). anti bait coimmunoprecipitation, epithelial cell, embryonic kidney cell line, PMID 23950712; anti tag coimmunoprecipitation, epithelial cell, hepatoma cell line, PMID 23950712
- Complex of 4 interactors (physical association). anti bait coimmunoprecipitation, hepatocyte, hepatoma cell line, PMID 21844353; anti bait coimmunoprecipitation, epithelial cell of lung, lung adenocarcinoma cell line, PMID 21200404
- Complex of 4 interactors (physical association). anti tag coimmunoprecipitation, epithelial cell, embryonic kidney cell line, PMID 21903422
- Complex of 4 interactors (physical interaction). ubiquitination reaction, PMID 17460044
- Complex of 4 interactors (ubiquitination; RNF125 as enzyme, DDX58 as enzyme target, UBA1 as enzyme, UBE2D1 as enzyme). ubiquitination reaction, PMID 17460044
- Complex of 4 interactors (ubiquitination; RNF125 as enzyme, DDX58 as enzyme target, UBA1 as enzyme, UBE2D2 as enzyme). ubiquitination reaction, PMID 17460044
- DDX58 interacts with BIRC2 (physical association). anti tag coimmunoprecipitation, epithelial cell, embryonic kidney cell line, PMID 21419663
- DDX58 interacts with CASP8 (physical association). anti bait coimmunoprecipitation, epithelial cell, cervical cancer cell line, PMID 21419663; anti tag coimmunoprecipitation, epithelial cell, embryonic kidney cell line, PMID 21419663
- DDX58 interacts with DDX3X (physical association). anti tag coimmunoprecipitation, epithelial cell, embryonic kidney cell line, PMID 20127681
- DDX58 interacts with EIF2C2 (physical association). anti tag coimmunoprecipitation, epithelial cell, embryonic kidney cell line, PMID 26645583
- DDX58 interacts with IFIT3 (physical association). anti tag coimmunoprecipitation, epithelial cell, embryonic kidney cell line, PMID 21813773
- DDX58 interacts with IKBKE (physical association). anti tag coimmunoprecipitation, epithelial cell, embryonic kidney cell line, PMID 23950712; affinity chromatography technology, PMID 23950712
- DDX58 interacts with IRF3 (physical association; DDX58 dna). chromatin immunoprecipitation assay, epithelial cell, embryonic kidney cell line, PMID 20357099
- DDX58 interacts with MIR136 (physical association; MIR136 rna). anti tag coimmunoprecipitation, epithelial cell, kidney, PMID 26450567
- DDX58 interacts with POLR2F (transcriptional regulation). chromatin immunoprecipitation assay, lymphocyte, Burkitt lymphoma cell line, PMID 23994473
- DDX58 interacts with RNF5 (physical association). anti tag coimmunoprecipitation, kidney cell line, PMID 19285439
- DDX58 interacts with SEC14L1 (physical association). anti bait coimmunoprecipitation, epithelial cell, embryonic kidney cell line, PMID 23843640
- DDX58 interacts with TMEM173 (physical association). anti tag coimmunoprecipitation, kidney cell line, PMID 18818105; coimmunoprecipitation, kidney cell line, PMID 18818105; anti tag coimmunoprecipitation, kidney cell line, PMID 18724357; coimmunoprecipitation, endothelial cell, umbilical vein endothelial cell line, PMID 18724357
- DDX58 interacts with TSPAN6 (physical association). affinity chromatography technology, PMID 22908223; anti tag coimmunoprecipitation, epithelial cell, embryonic kidney cell line, PMID 22908223
- DDX58 interacts with Tbk1 (physical association). anti tag coimmunoprecipitation, kidney cell line, PMID 18977754
- DDX58 interacts with USP4 (physical association). affinity chromatography technology, PMID 23388719; anti bait coimmunoprecipitation, epithelial cell, cervical cancer cell line, PMID 23388719
- DDX58 physically associates with DDX58 (physical association). comigration in non denaturing gel electrophoresis, PMID 18948594; anti tag coimmunoprecipitation, kidney cell line, PMID 18948594; comigration in non denaturing gel electrophoresis, epithelial cell, embryonic kidney cell line, PMID 21102435; anti tag coimmunoprecipitation, epithelial cell, embryonic kidney cell line, PMID 25259935
- DDX58 physically interacts with ATG5 (physical interaction). anti tag coimmunoprecipitation, kidney cell line, PMID 17709747; pull down, PMID 17709747
- DDX58 physically interacts with CASP8 (physical interaction). anti bait coimmunoprecipitation, PMID 21419663
- DDX58 physically interacts with IRF3 (physical interaction). anti tag coimmunoprecipitation, kidney cell line, PMID 16153868
- DDX58 physically interacts with TNFAIP3 (physical interaction). anti tag coimmunoprecipitation, kidney cell line, PMID 16306043
- DDX58 physically interacts with TRIM25 (physical interaction). anti tag coimmunoprecipitation, kidney cell line, PMID 17392790; gst pull down, kidney cell line, PMID 17392790; enzymatic study, PMID 17392790; pull down, PMID 17392790; enzymatic study, PMID 23209422; enzymatic study, PMID 25172487
- DHX58 physically interacts with DDX58 (physical interaction). coimmunoprecipitation, kidney cell line, PMID 17020950; anti tag coimmunoprecipitation, kidney cell line, PMID 17020950
- IKBKE physically interacts with DDX58 (physical interaction). anti tag coimmunoprecipitation, kidney cell line, PMID 16281057
- IRF1 interacts with DDX58 (transcriptional regulation). electrophoretic mobility supershift assay, glioblast, glioblastoma cell line, PMID 17516545; chromatin immunoprecipitation assays, astrocyte, PMID 17516545; affinity chromatography technology, astrocyte, PMID 17516545
- IRF7 interacts with DDX58 (physical association; DDX58 dna). chromatin immunoprecipitation assay, epithelial cell, lung adenocarcinoma cell line, PMID 25520509
- ISG15 interacts with DDX58 (physical association). affinity chromatography technology, PMID 17719635; affinity chromatography technology, PMID 16009940; unspecified method, epithelial cell, cervical cancer cell line, PMID 16009940; anti tag coimmunoprecipitation, epithelial cell, bronchial epithelial cell line, PMID 24448099
- ISG15 physically interacts with DDX58 (physical interaction). coimmunoprecipitation, epithelial cell, cervical cancer cell line, PMID 16009940
- MAP3K14 physically interacts with DDX58 (physical interaction). anti tag coimmunoprecipitation, kidney cell line, PMID 18550535
- MAVS interacts with DDX58 (physical association). pull down, kidney cell line, PMID 18948594; coimmunoprecipitation, kidney cell line, PMID 18977754; fluorescent resonance energy transfer, epithelial cell, hepatoma cell line, PMID 19036819; anti tag coimmunoprecipitation, kidney cell line, PMID 16177806; anti tag coimmunoprecipitation, osteosarcoma cell line, PMID 16585524; anti tag coimmunoprecipitation, embryonic kidney cell line, PMID 19881509; anti tag coimmunoprecipitation, epithelial cell, embryonic kidney cell line, PMID 20406818; anti tag coimmunoprecipitation, epithelial cell, embryonic kidney cell line, PMID 21102435; anti tag coimmunoprecipitation, epithelial cell, embryonic kidney cell line, PMID 21419663; affinity chromatography technology, PMID 21292167; affinity chromatography technology, PMID 21903422; affinity chromatography technology, PMID 19454348; affinity chromatography technology, PMID 22022264; affinity chromatography technology, PMID 22114345; affinity chromatography technology, PMID 16127453; affinity chromatography technology, PMID 20406818; affinity chromatography technology, PMID 20071582; anti bait coimmunoprecipitation, PMID 20080758; anti tag coimmunoprecipitation, PMID 17709747; anti tag coimmunoprecipitation, epithelial cell, embryonic kidney cell line, PMID 22844514; affinity chromatography technology, PMID 16177806; affinity chromatography technology, PMID 16153868; affinity chromatography technology, PMID 20434986; anti bait coimmunoprecipitation, epithelial cell, embryonic kidney cell line, PMID 23843640; anti tag coimmunoprecipitation, PMID 22301138; bimolecular fluorescence complementation, PMID 24478431; anti tag coimmunoprecipitation, PMID 19164550; anti bait coimmunoprecipitation, PMID 18200010; anti tag coimmunoprecipitation, PMID 17190814; anti bait coimmunoprecipitation, PMID 21844353; anti tag coimmunoprecipitation, epithelial cell, embryonic kidney cell line, PMID 26494172; anti tag coimmunoprecipitation, epithelial cell, embryonic kidney cell line, PMID 27312109
- MAVS physically interacts with DDX58 (physical interaction). anti tag coimmunoprecipitation, kidney cell line, PMID 16153868; anti tag coimmunoprecipitation, kidney cell line, PMID 16127453; anti tag coimmunoprecipitation, epithelial cell, hepatoma cell line, PMID 17190814; anti tag coimmunoprecipitation, kidney cell line, PMID 17020950; anti tag coimmunoprecipitation, kidney cell line, PMID 18207245; anti tag coimmunoprecipitation, kidney cell line, PMID 18948594; coimmunoprecipitation, PMID 16127453
- MIR146A interacts with DDX58 (transcriptional regulation; MIR146A rna). enzymatic study, epithelial cell, embryonic kidney cell line, PMID 27210312
- MIR485 interacts with DDX58 (transcriptional regulation; MIR485 rna). fluorescence technology, epithelial cell, embryonic kidney cell line, PMID 26645583
- NOD2 interacts with DDX58 (physical association). anti tag coimmunoprecipitation, epithelial cell, embryonic kidney cell line, PMID 21690088
- NOD2 physically interacts with DDX58 (physical interaction). pull down, PMID 21690088
- PCBP1 interacts with DDX58 (physical association). anti tag coimmunoprecipitation, epithelial cell, embryonic kidney cell line, PMID 22105485
- PCBP2 interacts with DDX58 (physical association). anti tag coimmunoprecipitation, embryonic kidney cell line, PMID 19881509
- PYCARD interacts with DDX58 (physical association). anti bait coimmunoprecipitation, monocyte, peripheral blood, PMID 19915568; anti bait coimmunoprecipitation, epithelial cell, bronchial epithelial cell line, PMID 23592984
- RELA interacts with DDX58 (physical association; DDX58 dna). chromatin immunoprecipitation assay, epithelial cell, lung adenocarcinoma cell line, PMID 25520509
- RNF123 interacts with DDX58 (physical association). anti tag coimmunoprecipitation, epithelial cell, embryonic kidney cell line, PMID 27312109; anti bait coimmunoprecipitation, epithelial cell, cervical cancer cell line, PMID 27312109
- RNF125 physically interacts with DDX58 (physical interaction). coimmunoprecipitation, T cell, T-lymphocyte cell line, PMID 17460044; anti tag coimmunoprecipitation, kidney cell line, PMID 17460044
- TBK1 interacts with DDX58 (physical association). anti tag coimmunoprecipitation, epithelial cell, embryonic kidney cell line, PMID 21419663; anti tag coimmunoprecipitation, epithelial cell, embryonic kidney cell line, PMID 23950712; affinity chromatography technology, PMID 23950712
- TBK1 physically interacts with DDX58 (physical interaction). anti tag coimmunoprecipitation, kidney cell line, PMID 16281057
- TRIM25 interacts with DDX58 (physical association). pull down, kidney cell line, PMID 18948594; anti tag coimmunoprecipitation, epithelial cell, embryonic kidney cell line, PMID 20406818; pull down, fibroblast, embryonic fibroblast cell line, PMID 20818395; affinity chromatography technology, PMID 17392790; affinity chromatography technology, PMID 20406818; affinity chromatography technology, PMID 20071582; affinity chromatography technology, PMID 22114345; affinity chromatography technology, PMID 21292167; affinity chromatography technology, PMID 23264040; anti tag coimmunoprecipitation, epithelial cell, embryonic kidney cell line, PMID 23950712; bimolecular fluorescence complementation, PMID 24478431; affinity chromatography technology, PMID 23950712
- ZC3HAV1 interacts with DDX58 (physical association). anti tag coimmunoprecipitation, epithelial cell, embryonic kidney cell line, PMID 21102435; fluorescent resonance energy transfer, epithelial cell, cervical cancer cell line, PMID 21102435; anti bait coimmunoprecipitation, fibroblast, embryonic fibroblast cell line, PMID 21102435
- ZC3HAV1 physically interacts with DDX58 (physical interaction). surface plasmon resonance, PMID 21102435